Text mining of the figure suggests these Homo sapiens genes: GC, PIK3CA, PIK3CB, PIK3CD, PIK3CG, PIK3R3, PIK3R4, PIK3R5, PIK3R6, PIK3R1, PIK3R2, RRAGA, RRAGC, AKT1, AKT2, AKT3, MTOR, RPTOR

Caption: The nutrient signaling pathway imposes an ‘anabolic capacity’ barrier over B cell activation by T cell help and BCR signaling, so that growth only occurs upon nutrient sufficiency. RagC mutations weaken this barrier to allow B cell activation, while still retaining the ability to suppress activation upon profound reduction in nutrient levels. During lymphomagenesis, these mutations enhance B cell growth and survival but impose a selective vulnerability to pharmacological inhibition of mTORC1.
Paper: Oncogenic Rag GTPase signaling enhances B cell activation and drives follicular lymphoma sensitive to pharmacological inhibition of mTOR. Ana Ortega-Molina, et al. Nat Metab. ;1(8):775-789. PMC6774795, F6
Pathway figure: Oncogenic Rag GTPase signaling enhances B cell activation and drives follicular lymphoma sensitive to pharmacological inhibition of mTOR
